# monoglucosyldiacylglycerol synthase
EC 2.4.1.336
Class: Transferases > Glycosyltransferases > Hexosyltransferases
Systematic name: UDP-alpha-D-glucose:1,2-diacyl-sn-glycerol 3-beta-D-glucosyltransferase
Also called: mgdA (gene name)

[Reaction]
* UDP-alpha-D-glucose + a 1,2-diacyl-sn-glycerol = UDP + a 1,2-diacyl-3-O-(beta-D-glucopyranosyl)-sn-glycerol

[Reactions in KEGG]
* UDP-glucose + 1,2-Diacyl-sn-glycerol <=> UDP + 3-D-Glucosyl-1,2-diacylglycerol (R02689)

[Substrates]
* UDP-alpha-D-glucose; 1,2-diacyl-sn-glycerol

[Products]
* UDP; 1,2-diacyl-3-O-(beta-D-glucopyranosyl)-sn-glycerol

[Pathways]
* Glycerolipid metabolism (map00561)
* Metabolic pathways (map01100)

[Comment]
* The enzymes from cyanobacteria are involved in the biosynthesis of galactolipids found in their photosynthetic membranes. The enzyme belongs to the GT2 family of configuration-inverting glycosyltranferases [2]. cf. EC 2.4.1.337, 1,2-diacylglycerol 3-alpha-glucosyltransferase.

[Orthologs]
* 1,2-diacylglycerol 3-beta-glucosyltransferase (mgdA, K19003)

[History]
* EC 2.4.1.336 created 2015

[References]
* Sato N and Murata N. Lipid biosynthesis in the blue-green-alga (cyanobacterium), Anabaena variabilis. 3. UDP-glucose-diacylglycerol glucosyltransferase activity in vitro. Plant Cell Physiol 23:1115-1120 (1982)
* Awai K et al. Comparative genomic analysis revealed a gene for monoglucosyldiacylglycerol synthase, an enzyme for photosynthetic membrane lipid synthesis in cyanobacteria. Plant Physiol 141:1120-7 (2006) PMID:16714404
* Yuzawa Y et al. Cyanobacterial monogalactosyldiacylglycerol-synthesis pathway is involved in normal unsaturation of galactolipids and low-temperature adaptation of Synechocystis sp. PCC 6803. Biochim Biophys Acta 1841:475-83 (2014) PMID:24370445
